glycine biosynthesis IV
GO-CAM causal activity model. Organism: Saccharomyces cerevisiae S288C.

Activities:
1. threonine aldolase activity, enabled by GLY1 [automatically integrated combinatorial, direct assay: GO_REF:0000123, PMID 9163906]
   L-threonine zwitterion => acetaldehyde + glycine zwitterion [GO_REF:0000123]
   occurs in: cytosol [GO_REF:0000123]
   part of: glycine biosynthetic process [GO_REF:0000123]

Gene products: GLY1